# CM-TPMF
Type: synthetic organic

Targets:
- KCa2.1 [KCNN1] (activator, agonist; pEC50 7.6; human; PMID 22046005)
- KCa2.1 [KCNN1] (inhibitor; pEC50 7.6; human; PMID 22046005)